Regulated entity: TUSC2
Type: protein
Organism: Homo sapiens
Identifier: O75896
Protein name: Tumor suppressor candidate 2

Curated causal relations that act on it:
1. NEDD4 (E3 ubiquitin-protein ligase NEDD4) destabilizes TUSC2 by ubiquitination at Lys71 (YEETIVTkNGQKRAK).
  Evidence (PMID 35167936; Homo sapiens): NEDD4 Degrades TUSC2 to Promote Glioblastoma Progression. NEDD4 E3 ubiquitin ligase polyubiquitinates TUSC2 at residue K71, and the TUSC2-K71R mutant is resistant to NEDD4-mediated proteasomal degradation.